SynGO synapse annotation of Fkbp1a
GO-CAM causal activity model. Organism: Mus musculus.
Rationale: FKB1A_MOUSE was identified in the proteome of the immuno-purified presynaptic active zone from mouse brain.. Experimental description: "C57BL/6N mice of both sexes and 12-13 weeks of age were obtained from Charles River (Sulzfeld, Germany) or from in-house breeding." p. 115
Gene products: Fkbp1a

Annotated activities:
1. activity of Fkbp1a [cell fractionation, mass spectrometry: PMID 24534009]
   occurs in: synapse (part of brain) [PMID 24534009]